L-threonine degradation via oxydo-reductase pathway in Saccharopolyspora erythraea (strain ATCC 11635 / DSM 40517 / JCM 4748 / NBRC 13426 / NCIMB 8594 / NRRL 2338)

Class: Amino-acid degradation

Sub-pathway: glycine from L-threonine
Step 1 of 2: L-threonine 3-dehydrogenase, gene tdh (SACE_6389), UniProt A4FND4, EC 1.1.1.103
  L-threonine + NAD(+) = (2S)-2-amino-3-oxobutanoate + NADH + H(+) [RHEA:13161]
  Cofactors: Zn(2+)
  Location: Cytoplasm
  Function: Catalyzes the NAD(+)-dependent oxidation of L-threonine to 2-amino-3-ketobutyrate.
  Evidence for the pathway: by sequence model
